EC 2.7.11.10, IkappaB kinase (SABIO-RK enzyme)
Other names: ATP:[IkappaB protein] phosphotransferase; CHUK; IKBKA; IKBKB; IKK; IKK-1; IKK-2; inhibitor of NFkappaB kinase; inhibitor of NF-kappaB kinase; STK12; TANK-binding kinase 1; TBK1
Class: Transferases > Transferring phosphorous-containing groups > Protein-serine/threonine kinases

Reactions measured:
- ATP + IkB-alpha <-> ADP + IkB-alpha phosphorylated
- ATP + IkB-beta <-> ADP + IkB-beta phosphorylated
- ATP + p65 <-> ADP + p65 phosphorylated